Reactive Oxygen Species (part 11 of 19)
Homo sapiens, Comparative Toxicogenomics Database, MeSH D017382

- [[amyloid beta-protein (25-35) co-treated with amyloid beta-protein (1-40)] affects reactive oxygen species metabolic process] which results in increased abundance of Reactive Oxygen Species, in Neurons, Cell Line, Tumor, Mitochondria (PMID 35300571)
- [[[amyloid beta-protein (25-35) co-treated with amyloid beta-protein (1-40)] co-treated with [lead acetate results in increased abundance of Lead]] affects reactive oxygen species metabolic process] which results in increased abundance of Reactive Oxygen Species, in Neurons, Cell Line, Tumor, Mitochondria (PMID 35300571)
- [[amyloid beta-protein (25-35) co-treated with amyloid beta-protein (1-40) co-treated with Lead] results in increased reactive oxygen species metabolic process] which results in increased abundance of Reactive Oxygen Species, in Microglia, Cell Line, Transformed, Intracellular Space (PMID 38700421)
- [[amyloid beta-protein (25-35) co-treated with amyloid beta-protein (1-40)] results in increased reactive oxygen species metabolic process] which results in increased abundance of Reactive Oxygen Species, in Microglia, Cell Line, Transformed, Intracellular Space (PMID 38700421)
- [[amyloid beta-protein (25-35) co-treated with Lead] results in increased reactive oxygen species metabolic process] which results in increased abundance of Reactive Oxygen Species, in Microglia, Cell Line, Transformed (PMID 38700421)
- [anandamide affects reactive oxygen species metabolic process] which results in increased abundance of Reactive Oxygen Species, in Endometrium, Cell Line, Tumor (PMID 29441458)
- [andarine results in increased reactive oxygen species metabolic process] which results in increased abundance of Reactive Oxygen Species, in Brain, Cell Line, Tumor (PMID 38997069)
- [Antimycin A affects reactive oxygen species metabolic process] which results in increased abundance of Reactive Oxygen Species, in Gingiva, Cell Line, Tumor (PMID 32662599)
- [Antimycin A affects reactive oxygen species metabolic process] which results in increased abundance of Reactive Oxygen Species, in Tongue, Cell Line, Tumor (PMID 32662599)
- [Antimycin A affects reactive oxygen species metabolic process] which results in increased abundance of Reactive Oxygen Species, in Adipose Tissue, Mesenchymal Stem Cells, Cells, Cultured, Intracellular Space (PMID 35430258)
- [[Antimycin A co-treated with chromium hexavalent ion] affects reactive oxygen species metabolic process] which results in increased abundance of Reactive Oxygen Species, in HeLa Cells (PMID 24732427)
- Apigenin analog inhibits the reaction [Acrolein promotes the reaction [[Lipopolysaccharides affects reactive oxygen species metabolic process] which results in increased abundance of Reactive Oxygen Species]], in Human Umbilical Vein Endothelial Cells, Intracellular Space (PMID 36055550)
- Apigenin analog inhibits the reaction [Lipopolysaccharides promotes the reaction [[Acrolein affects reactive oxygen species metabolic process] which results in increased abundance of Reactive Oxygen Species]], in Human Umbilical Vein Endothelial Cells, Intracellular Space (PMID 36055550)
- Apigenin inhibits the reaction [Acrolein promotes the reaction [[Lipopolysaccharides affects reactive oxygen species metabolic process] which results in increased abundance of Reactive Oxygen Species]], in Human Umbilical Vein Endothelial Cells, Intracellular Space (PMID 36055550)
- Apigenin inhibits the reaction [Lipopolysaccharides promotes the reaction [[Acrolein affects reactive oxygen species metabolic process] which results in increased abundance of Reactive Oxygen Species]], in Human Umbilical Vein Endothelial Cells, Intracellular Space (PMID 36055550)
- [arachidonyl-2-chloroethylamide affects reactive oxygen species metabolic process] which results in increased abundance of Reactive Oxygen Species, in Lung, Macrophages, Cells, Cultured (PMID 26467187)
- Arbutin affects the reaction [[Ethanol affects reactive oxygen species metabolic process] which results in increased abundance of Reactive Oxygen Species], in Hep G2 Cells, Intracellular Space (PMID 34346143)
- [arenobufagin results in increased reactive oxygen species metabolic process] which results in increased abundance of Reactive Oxygen Species, in Neuroglia, Cell Line, Tumor (PMID 39617010)
- [Arsenic affects reactive oxygen species metabolic process] which results in increased abundance of Reactive Oxygen Species, in Hep G2 Cells, Intracellular Space (PMID 31739468, 33736254)
- [Arsenic affects reactive oxygen species metabolic process] which results in increased abundance of Reactive Oxygen Species, in Stomach, Cell Line, Tumor (PMID 31822296)
- [Arsenic affects reactive oxygen species metabolic process] which results in increased abundance of Reactive Oxygen Species, in Hep G2 Cells (PMID 35821281)
- [[Arsenic co-treated with Iron] affects reactive oxygen species metabolic process] which results in increased abundance of Reactive Oxygen Species, in Hep G2 Cells, Intracellular Space (PMID 31739468)
- [arsenic disulfide affects reactive oxygen species metabolic process] which results in increased abundance of Reactive Oxygen Species, in Lung, Cell Line, Tumor, Intracellular Space (PMID 36321791)
- Arsenic promotes the reaction [[Palmitic Acid affects reactive oxygen species metabolic process] which results in increased abundance of Reactive Oxygen Species], in Hep G2 Cells, Intracellular Space (PMID 33736254)
- [Arsenic Trioxide affects reactive oxygen species metabolic process] which results in increased abundance of Reactive Oxygen Species, in K562 Cells (PMID 32305283)
- [Arsenic Trioxide affects reactive oxygen species metabolic process] which results in increased abundance of Reactive Oxygen Species, in Bronchi, Epithelial Cells, Cell Line (PMID 32683294)
- [Arsenic Trioxide affects reactive oxygen species metabolic process] which results in increased abundance of Reactive Oxygen Species, in Prostate, Cell Line, Tumor, Intracellular Space (PMID 32337366)
- [Arsenic Trioxide affects reactive oxygen species metabolic process] which results in increased abundance of Reactive Oxygen Species, in PC-3 Cells, Intracellular Space (PMID 32337366)
- [Arsenic Trioxide affects reactive oxygen species metabolic process] which results in increased abundance of Reactive Oxygen Species, in Hep G2 Cells, Intracellular Space (PMID 31205918)
- [Arsenic Trioxide affects reactive oxygen species metabolic process] which results in increased abundance of Reactive Oxygen Species, in Blood, Cell Line, Tumor (PMID 37446117)
- [[Arsenic Trioxide co-treated with Cisplatin] affects reactive oxygen species metabolic process] which results in increased abundance of Reactive Oxygen Species, in Liver, Cell Line, Tumor (PMID 33634982)
- [[Arsenic Trioxide co-treated with Fluorouracil] affects reactive oxygen species metabolic process] which results in increased abundance of Reactive Oxygen Species, in Liver, Cell Line, Tumor (PMID 33634982)
- Arsenic Trioxide promotes the reaction [[[TVB-3664 co-treated with trametinib] results in increased reactive oxygen species metabolic process] which results in increased abundance of Reactive Oxygen Species], in Melanocytes, Cell Line, Tumor (PMID 37072838)
- [Arsenic Trioxide results in increased reactive oxygen species metabolic process] which results in increased abundance of Reactive Oxygen Species, in Pancreas, Cell Line, Tumor (PMID 36400307)
- [arsenite affects reactive oxygen species metabolic process] which results in increased abundance of Reactive Oxygen Species, in Hep G2 Cells (PMID 31935557)
- [arsenite affects reactive oxygen species metabolic process] which results in increased abundance of Reactive Oxygen Species, in Epidermis, Keratinocytes, Cells, Cultured (PMID 34798142)
- [arsenite affects reactive oxygen species metabolic process] which results in increased abundance of Reactive Oxygen Species, in Endothelium, Cell Line, Intracellular Space (PMID 33451022)
- [arsenite affects reactive oxygen species metabolic process] which results in increased abundance of Reactive Oxygen Species, in Bronchi, Epithelial Cells, Cell Line, Intracellular Space (PMID 32030632)
- [arsenite affects reactive oxygen species metabolic process] which results in increased abundance of Reactive Oxygen Species, in U937 Cells, Mitochondria (PMID 35964836, 37659621)
- [[arsenite co-treated with Caffeine] affects reactive oxygen species metabolic process] which results in increased abundance of Reactive Oxygen Species, in U937 Cells, Mitochondria (PMID 35964836)
- [arsenite results in increased reactive oxygen species metabolic process] which results in increased abundance of Reactive Oxygen Species, in Urothelium, Cell Line, Transformed, Intracellular Space (PMID 36343453)
- [artepillin C affects reactive oxygen species metabolic process] which results in increased abundance of Reactive Oxygen Species, in MCF-7 Cells (PMID 37957873)
- [artepillin C affects reactive oxygen species metabolic process] which results in increased abundance of Reactive Oxygen Species, in Breast, Cell Line, Tumor (PMID 37957873)
- [Artesunate affects reactive oxygen species metabolic process] which results in increased abundance of Reactive Oxygen Species, in Urinary Bladder, Cell Line, Tumor (PMID 33002460)
- [Asbestos, Crocidolite affects reactive oxygen species metabolic process] which results in increased abundance of Reactive Oxygen Species, in A549 Cells (PMID 32123850)
- [Asbestos, Crocidolite affects reactive oxygen species metabolic process] which results in increased abundance of Reactive Oxygen Species, in Pleural Cavity, Epithelium, Cell Line, Transformed (PMID 32123850)
- [Asbestos, Crocidolite affects reactive oxygen species metabolic process] which results in increased abundance of Reactive Oxygen Species, in THP-1 Cells, Macrophages (PMID 34953976)
- [Asbestos, Crocidolite results in increased reactive oxygen species metabolic process] which results in increased abundance of Reactive Oxygen Species, in Placenta, Cell Line, Tumor, Intracellular Space (PMID 38301883)
- [Asbestos, Serpentine affects reactive oxygen species metabolic process] which results in increased abundance of Reactive Oxygen Species, in A549 Cells (PMID 32123850)
- [Asbestos, Serpentine affects reactive oxygen species metabolic process] which results in increased abundance of Reactive Oxygen Species, in Pleural Cavity, Epithelium, Cell Line, Transformed (PMID 32123850)
- [Asbestos, Serpentine affects reactive oxygen species metabolic process] which results in increased abundance of Reactive Oxygen Species, in Pulmonary Alveoli, Macrophages, Cells, Cultured (PMID 10541885)
- [Asbestos, Serpentine affects reactive oxygen species metabolic process] which results in increased abundance of Reactive Oxygen Species, in Blood, Monocytes, Cells, Cultured (PMID 10541885)
- [Asbestos, Serpentine affects reactive oxygen species metabolic process] which results in increased abundance of Reactive Oxygen Species, in THP-1 Cells, Macrophages (PMID 34953976)
- [Asbestos, Serpentine results in increased reactive oxygen species metabolic process] which results in increased abundance of Reactive Oxygen Species, in Placenta, Cell Line, Tumor, Intracellular Space (PMID 38301883)
- [[Ascorbic Acid co-treated with Antimycin A] affects reactive oxygen species metabolic process] which results in decreased abundance of Reactive Oxygen Species, in HeLa Cells (PMID 24732427)
- [[Ascorbic Acid co-treated with Rotenone] affects reactive oxygen species metabolic process] which results in decreased abundance of Reactive Oxygen Species, in HeLa Cells (PMID 24732427)
- Ascorbic Acid inhibits the reaction [[2,3,5-trichloro-6-phenyl-(1,4)benzoquinone affects reactive oxygen species metabolic process] which results in increased abundance of Reactive Oxygen Species], in Human Umbilical Vein Endothelial Cells (PMID 35349355)
- Ascorbic Acid inhibits the reaction [[[Antimycin A co-treated with chromium hexavalent ion] affects reactive oxygen species metabolic process] which results in increased abundance of Reactive Oxygen Species], in HeLa Cells (PMID 24732427)
- Ascorbic Acid inhibits the reaction [[chromium hexavalent ion affects reactive oxygen species metabolic process] which results in increased abundance of Reactive Oxygen Species], in HeLa Cells (PMID 24732427)
- Ascorbic Acid inhibits the reaction [[Hydrogen Peroxide affects reactive oxygen species metabolic process] which results in increased abundance of Reactive Oxygen Species], in Fibroblasts, Cells, Cultured (PMID 28285367)
- Ascorbic Acid inhibits the reaction [[Hydrogen Peroxide affects reactive oxygen species metabolic process] which results in increased abundance of Reactive Oxygen Species], in A549 Cells, Intracellular Space (PMID 35478211)
- Ascorbic Acid inhibits the reaction [[Hydrogen Peroxide affects reactive oxygen species metabolic process] which results in increased abundance of Reactive Oxygen Species], in Blood, Cell Line, Tumor (PMID 38042493)
- Ascorbic Acid inhibits the reaction [[hydroxyethyl methacrylate affects reactive oxygen species metabolic process] which results in increased abundance of Reactive Oxygen Species], in Odontoblasts, Cell Line, Intracellular Space (PMID 33248029)
- Ascorbic Acid inhibits the reaction [[Paraquat affects reactive oxygen species metabolic process] which results in increased abundance of Reactive Oxygen Species], in A549 Cells (PMID 33592258)
- Ascorbic Acid inhibits the reaction [[[Rotenone co-treated with chromium hexavalent ion] affects reactive oxygen species metabolic process] which results in increased abundance of Reactive Oxygen Species], in HeLa Cells (PMID 24732427)
- Ascorbic Acid inhibits the reaction [[triethylene glycol dimethacrylate affects reactive oxygen species metabolic process] which results in increased abundance of Reactive Oxygen Species], in Odontoblasts, Cell Line, Intracellular Space (PMID 33248029)
- Ascorbic Acid inhibits the reaction [[tubocapsenolide A affects reactive oxygen species metabolic process] which results in increased abundance of Reactive Oxygen Species], in Breast, Cell Line, Tumor, Intracellular Space (PMID 18442981)
- Ascorbic Acid inhibits the reaction [[Valproic Acid affects reactive oxygen species metabolic process] which results in increased abundance of Reactive Oxygen Species], in Hepatocytes, Cell Line (PMID 33007364)
- Asian ginseng inhibits the reaction [[bisphenol A affects reactive oxygen species metabolic process] which results in increased abundance of Reactive Oxygen Species], in A549 Cells (PMID 33437163)
- Asian ginseng inhibits the reaction [[[cadmium sulfate results in increased abundance of Cadmium] which results in increased reactive oxygen species metabolic process] which results in increased abundance of Reactive Oxygen Species], in A549 Cells (PMID 36090678)
- [Aspartame affects reactive oxygen species metabolic process] which results in increased abundance of Reactive Oxygen Species, in Pancreas, Cell Line, Tumor (PMID 33992720)
- aspirin eugenol ester inhibits the reaction [[Paraquat affects reactive oxygen species metabolic process] which results in increased abundance of Reactive Oxygen Species], in A549 Cells (PMID 33592258)
- astaxanthine inhibits the reaction [[erastin affects reactive oxygen species metabolic process] which results in increased abundance of Reactive Oxygen Species], in Lens, Crystalline, Epithelial Cells, Cell Line (PMID 37648051)
- astaxanthine inhibits the reaction [[Hydrogen Peroxide affects reactive oxygen species metabolic process] which results in increased abundance of Reactive Oxygen Species], in Adipose Tissue, Mesenchymal Stem Cells, Cells, Cultured, Intracellular Space (PMID 33212048)
- ATG16L1 protein affects the reaction [[RSL3 compound results in increased reactive oxygen species metabolic process] which results in increased abundance of Reactive Oxygen Species], in Tongue, Cell Line, Tumor (PMID 40009568)
- ATG16L1 protein affects the reaction [SIRT3 protein promotes the reaction [RSL3 compound inhibits the reaction [[Sorafenib results in increased reactive oxygen species metabolic process] which results in increased abundance of Reactive Oxygen Species]]], in Tongue, Cell Line, Tumor (PMID 40009568)
- [Atorvastatin affects reactive oxygen species metabolic process] which results in increased abundance of Reactive Oxygen Species, in Hep G2 Cells (PMID 31423616, 38484826)
- [aumolertinib results in increased reactive oxygen species metabolic process] which results in increased abundance of Reactive Oxygen Species, in Lung, Cell Line, Tumor, Mitochondria (PMID 34219533)
- Auranofin promotes the reaction [[arsenite results in increased reactive oxygen species metabolic process] which results in increased abundance of Reactive Oxygen Species], in Urothelium, Cell Line, Transformed, Intracellular Space (PMID 36343453)
- [Auranofin results in increased reactive oxygen species metabolic process] which results in increased abundance of Reactive Oxygen Species, in Epithelial Cells, Tumor Cells, Cultured, Spheroids, Cellular (PMID 38636790)
- aureusidin inhibits the reaction [[Oxidopamine affects reactive oxygen species metabolic process] which results in increased abundance of Reactive Oxygen Species], in Neurons, Cell Line, Tumor (PMID 38056806)
- [Azathioprine affects reactive oxygen species metabolic process] which results in increased abundance of Reactive Oxygen Species, in Hep G2 Cells (PMID 35156134)
- [Azathioprine affects reactive oxygen species metabolic process] which results in increased abundance of Reactive Oxygen Species, in Hepatocytes, Cells, Cultured (PMID 35156134)
- bafilomycin A1 affects the reaction [PRKD2 protein affects the reaction [[erastin affects reactive oxygen species metabolic process] which results in increased abundance of Reactive Oxygen Species]], in Lung, Cell Line, Tumor (PMID 37951334)
- bafilomycin A1 affects the reaction [PRKD2 protein affects the reaction [[erastin affects reactive oxygen species metabolic process] which results in increased abundance of Reactive Oxygen Species]], in A549 Cells (PMID 37951334)
- BAG2 protein inhibits the reaction [[Doxorubicin results in increased reactive oxygen species metabolic process] which results in increased abundance of Reactive Oxygen Species], in Myocytes, Cardiac, Cell Line, Transformed, Mitochondria (PMID 39442788)
- [baicalin affects reactive oxygen species metabolic process] which results in increased abundance of Reactive Oxygen Species, in THP-1 Cells (PMID 36446982)
- baicalin affects the reaction [[Rotenone affects reactive oxygen species metabolic process] which results in increased abundance of Reactive Oxygen Species], in THP-1 Cells (PMID 36446982)
- baicalin inhibits the reaction [[oxophenylarsine results in increased reactive oxygen species metabolic process] which results in increased abundance of Reactive Oxygen Species], in HaCaT Cells (PMID 38865859)
- [[beauvericin co-treated with enniatins] affects reactive oxygen species metabolic process] which results in decreased abundance of Reactive Oxygen Species, in Endothelial Cells, Cell Line, Intracellular Space (PMID 34015425)
- [[beauvericin co-treated with enniatins co-treated with Plant Extracts] affects reactive oxygen species metabolic process] which results in increased abundance of Reactive Oxygen Species, in Endothelial Cells, Cell Line, Intracellular Space (PMID 34015425)
- BECN1 protein affects the reaction [[ferric ammonium citrate results in increased abundance of Iron] promotes the reaction [[Hydrogen Peroxide affects reactive oxygen species metabolic process] which results in increased abundance of Reactive Oxygen Species]], in Endometrium, Stromal Cells, Cells, Cultured, Mitochondria (PMID 34826546)
- [Benzalkonium Compounds results in increased reactive oxygen species metabolic process] which results in increased abundance of Reactive Oxygen Species, in Lung, Cell Line, Tumor (PMID 39826869)
- [benzo(a)pyrene-1,6-quinone affects reactive oxygen species metabolic process] which results in increased abundance of Reactive Oxygen Species, in Endothelial Cells, Cell Line, Mitochondria (PMID 31953210)
- [Benzo(a)pyrene affects reactive oxygen species metabolic process] which results in increased abundance of Reactive Oxygen Species, in Lung, Epithelial Cells, Cell Line, Mitochondria (PMID 33421718)
- [Benzo(a)pyrene affects reactive oxygen species metabolic process] which results in increased abundance of Reactive Oxygen Species, in Lung, Epithelial Cells, Cell Line, Intracellular Space (PMID 33421718, 37515497)
- benzyloxycarbonyl-isoleucyl-glutamyl-threonyl-aspartic acid fluoromethyl ketone affects the reaction [[[CRABP2 protein affects the susceptibility to olaparib] which affects reactive oxygen species metabolic process] which affects the abundance of Reactive Oxygen Species], in Ovary, Cell Line, Tumor (PMID 38493911)
- [beryllium sulfate affects reactive oxygen species metabolic process] which results in increased abundance of Reactive Oxygen Species, in Bronchi, Epithelial Cells, Cell Line, Transformed, Intracellular Space (PMID 36843388)
- [beta-hexachlorocyclohexane affects reactive oxygen species metabolic process] which results in increased abundance of Reactive Oxygen Species, in Hep G2 Cells (PMID 33207735)
- [beta-hexachlorocyclohexane affects reactive oxygen species metabolic process] which results in increased abundance of Reactive Oxygen Species, in Prostate, Cell Line, Tumor (PMID 33207735)
- [beta-lapachone affects reactive oxygen species metabolic process] which results in increased abundance of Reactive Oxygen Species, in Colon, Cell Line, Tumor (PMID 38218311)
- [betanin affects reactive oxygen species metabolic process] which results in increased abundance of Reactive Oxygen Species, in Bone and Bones, Cell Line, Tumor, Intracellular Space (PMID 37401526)
- [beta-N-methylamino-L-alanine affects reactive oxygen species metabolic process] which results in increased abundance of Reactive Oxygen Species, in Brain, Astrocytes, Cells, Cultured (PMID 27796937)
- [beta-N-methylamino-L-alanine affects reactive oxygen species metabolic process] which results in increased abundance of Reactive Oxygen Species, in Fetus, Brain, Neurons, Cells, Cultured (PMID 22885173)
- [Betaxolol affects reactive oxygen species metabolic process] which results in increased abundance of Reactive Oxygen Species, in Cornea, Stromal Cells, Cells, Cultured (PMID 38325520)
- Bicarbonates promotes the reaction [[beta-N-methylamino-L-alanine affects reactive oxygen species metabolic process] which results in increased abundance of Reactive Oxygen Species], in Fetus, Brain, Neurons, Cells, Cultured (PMID 22885173)
- [bifenthrin affects reactive oxygen species metabolic process] which results in increased abundance of Reactive Oxygen Species, in Neurons, Cell Line, Tumor, Intracellular Space (PMID 32061760)
- [Biguanides affects reactive oxygen species metabolic process] which results in increased abundance of Reactive Oxygen Species, in MCF-7 Cells, Intracellular Space (PMID 34953865)
- [bioallethrin affects reactive oxygen species metabolic process] which results in increased abundance of Reactive Oxygen Species, in Brain, Cell Line, Tumor, Intracellular Space (PMID 35511042)
- [BIRC5 protein affects reactive oxygen species metabolic process] which affects the abundance of Reactive Oxygen Species, in Liver, Cell Line, Tumor (PMID 28639913)
- [bisphenol A affects reactive oxygen species metabolic process] which affects the abundance of Reactive Oxygen Species, in MCF-7 Cells (PMID 31916403)
- [bisphenol A affects reactive oxygen species metabolic process] which results in decreased abundance of Reactive Oxygen Species, in Neurons, Cell Line, Tumor (PMID 34748853, 38211720)
- [bisphenol A affects reactive oxygen species metabolic process] which results in decreased abundance of Reactive Oxygen Species, in Neurons, Cell Line, Tumor, Spheroids, Cellular (PMID 38211720)
- [bisphenol A affects reactive oxygen species metabolic process] which results in increased abundance of Reactive Oxygen Species, in Prostate, Fibroblasts, Cell Line, Mitochondria (PMID 34474090)
- [bisphenol A affects reactive oxygen species metabolic process] which results in increased abundance of Reactive Oxygen Species, in Dermis, Fibroblasts, Cells, Cultured (PMID 34439521)
- [bisphenol A affects reactive oxygen species metabolic process] which results in increased abundance of Reactive Oxygen Species, in A549 Cells (PMID 33437163)
- [bisphenol A affects reactive oxygen species metabolic process] which results in increased abundance of Reactive Oxygen Species, in Spleen, B-Lymphocytes, Cell Line (PMID 37257343)
- [bisphenol A affects reactive oxygen species metabolic process] which results in increased abundance of Reactive Oxygen Species, in HaCaT Cells (PMID 36336871)
- [bisphenol A affects reactive oxygen species metabolic process] which results in increased abundance of Reactive Oxygen Species, in Hep G2 Cells (PMID 36336871)
- [bisphenol A affects reactive oxygen species metabolic process] which results in increased abundance of Reactive Oxygen Species, in Insulin-Secreting Cells, Cell Line, Transformed (PMID 35563431)
- [bisphenol A affects reactive oxygen species metabolic process] which results in increased abundance of Reactive Oxygen Species, in Trophoblasts, Cell Line, Transformed (PMID 38326183)
- [[bisphenol A co-treated with 4-cumylphenol] affects reactive oxygen species metabolic process] which affects the abundance of Reactive Oxygen Species, in MCF-7 Cells (PMID 31916403)
- [bisphenol AF affects reactive oxygen species metabolic process] which affects the abundance of Reactive Oxygen Species, in Neurons, Cell Line, Tumor (PMID 38211720)
- [bisphenol AF affects reactive oxygen species metabolic process] which results in decreased abundance of Reactive Oxygen Species, in Neurons, Cell Line, Tumor, Spheroids, Cellular (PMID 38211720)
- [bisphenol AF affects reactive oxygen species metabolic process] which results in increased abundance of Reactive Oxygen Species, in Blood Platelets (PMID 33662508)
- [bisphenol AF affects reactive oxygen species metabolic process] which results in increased abundance of Reactive Oxygen Species, in Neurons, Cell Line, Tumor (PMID 34748853)
- [bisphenol A results in increased reactive oxygen species metabolic process] which results in increased abundance of Reactive Oxygen Species, in Breast, Cell Line, Tumor, Intracellular Space (PMID 39736419)
- [bisphenol F analog affects reactive oxygen species metabolic process] which results in increased abundance of Reactive Oxygen Species, in Prostate, Fibroblasts, Cell Line, Mitochondria (PMID 34474090)
- [bisphenol F results in increased reactive oxygen species metabolic process] which results in increased abundance of Reactive Oxygen Species, in Breast, Cell Line, Tumor, Intracellular Space (PMID 39736419)
- [bisphenol S affects reactive oxygen species metabolic process] which results in decreased abundance of Reactive Oxygen Species, in Neurons, Cell Line, Tumor, Spheroids, Cellular (PMID 38211720)
- [bisphenol S affects reactive oxygen species metabolic process] which results in increased abundance of Reactive Oxygen Species, in Neurons, Cell Line, Tumor (PMID 34748853, 38211720)
- [bisphenol S results in increased reactive oxygen species metabolic process] which results in increased abundance of Reactive Oxygen Species, in Human Umbilical Vein Endothelial Cells (PMID 39793866)
- [bisphenol S results in increased reactive oxygen species metabolic process] which results in increased abundance of Reactive Oxygen Species, in Human Umbilical Vein Endothelial Cells, Mitochondria (PMID 39793866)
- [bisphenol S results in increased reactive oxygen species metabolic process] which results in increased abundance of Reactive Oxygen Species, in Breast, Cell Line, Tumor, Intracellular Space (PMID 39736419)
- BML-275 inhibits the reaction [[Quercetin results in increased reactive oxygen species metabolic process] which results in increased abundance of Reactive Oxygen Species], in Tongue, Cell Line, Tumor (PMID 40009568)
- BML-275 inhibits the reaction [[SIRT3 protein results in increased reactive oxygen species metabolic process] which results in increased abundance of Reactive Oxygen Species], in Tongue, Cell Line, Tumor (PMID 40009568)
- [Bortezomib affects reactive oxygen species metabolic process] which results in increased abundance of Reactive Oxygen Species, in Breast, Cell Line, Tumor (PMID 33775688)
- [bromoacetonitrile affects reactive oxygen species metabolic process] which affects the abundance of Reactive Oxygen Species, in HaCaT Cells, Intracellular Space (PMID 35842135)
- [bromochloroacetonitrile affects reactive oxygen species metabolic process] which affects the abundance of Reactive Oxygen Species, in HaCaT Cells, Intracellular Space (PMID 35842135)
- bruceine D affects the reaction [[Oxygen deficiency affects reactive oxygen species metabolic process] which affects the abundance of Reactive Oxygen Species], in Hepatocytes, Cell Line, Tumor (PMID 34900531)
- bruceine D affects the reaction [[Oxygen deficiency affects reactive oxygen species metabolic process] which affects the abundance of Reactive Oxygen Species], in Hep G2 Cells (PMID 34900531)
